ERG: innate immunity interactions
Curated in InnateDB. Organism: Homo sapiens.

APP physically associates with ERG (physical association). protein array, PMID 21832049